Dimethylallyl diphosphate
KEGG compound C00235
Also called: 2-Isopentenyl diphosphate; Delta2-Isopentenyl diphosphate; Dimethylallyl pyrophosphate; DMAPP; Monoprenyl diphosphate; Prenyl diphosphate

[Properties]
- Formula: C5H12O7P2
- Exact mass: 246.0058
- Mol weight: 246.09

[Reactions]
- Dimethylallyl diphosphate + tRNA adenine <=> Diphosphate + tRNA containing 6-isopentenyladenosine (R01122, EC 2.5.1.75)
- Isopentenyl diphosphate <=> Dimethylallyl diphosphate (R01123, EC 5.3.3.2)
- Dimethylallyl diphosphate + L-Tryptophan <=> Diphosphate + 4-(3-Methylbut-2-enyl)-L-tryptophan (R01657, EC 2.5.1.34)
- Dimethylallyl diphosphate + Isopentenyl diphosphate <=> Diphosphate + Geranyl diphosphate (R01658, EC 2.5.1.1)
- Dimethylallyl diphosphate + Isopentenyl diphosphate <=> Diphosphate + Neryl diphosphate (R01659, EC 2.5.1.142, 2.5.1.28)
- Tryptophan + Dimethylallyl diphosphate <=> Dimethylallyltryptophan + Diphosphate (R02943, EC 2.5.1.34)
- 2 Dimethylallyl diphosphate + Aspulvinone E <=> 2 Diphosphate + Aspulvinone H (R03799, EC 2.5.1.35)
- Dimethylallyl diphosphate + AMP <=> Diphosphate + N6-(delta2-Isopentenyl)-adenosine 5'-monophosphate (R04038, EC 2.5.1.27)
- 3-(4-Hydroxyphenyl)pyruvate + Dimethylallyl diphosphate <=> 3-Dimethylallyl-4-hydroxyphenylpyruvate + Diphosphate (R06757, EC 2.5.1.111)
- Dimethylallyl diphosphate + 3,6,9-Trihydroxypterocarpan <=> Diphosphate + Glyceocarpin (R07271, EC 2.5.1.36)
- Dimethylallyl diphosphate + 3,6,9-Trihydroxypterocarpan <=> Diphosphate + 4-Glyceollidin (R07272, EC 2.5.1.36)
- Naringenin chalcone + Dimethylallyl diphosphate <=> Desmethylxanthohumol + Diphosphate (R08003)
- Dimethylallyl diphosphate + ATP <=> Isopentenyladenosine-5'-triphosphate + Diphosphate (R08051, EC 2.5.1.112)
- Dimethylallyl diphosphate + ADP <=> Isopentenyladenosine-5'-diphosphate + Diphosphate (R08052, EC 2.5.1.112)
- Dimethylallyl diphosphate <=> Isoprene + Diphosphate (R08199, EC 4.2.3.27)
- Dimethylallyl diphosphate + 2 Oxidized ferredoxin + H2O <=> 1-Hydroxy-2-methyl-2-butenyl 4-diphosphate + 2 Reduced ferredoxin + 2 H+ (R08210, EC 1.17.7.4)
- 2 Dimethylallyl diphosphate <=> Diphosphate + Chrysanthemyl diphosphate (R08948, EC 2.5.1.67)
- 2 Dimethylallyl diphosphate <=> Diphosphate + Lavandulyl diphosphate (R08950, EC 2.5.1.69)
- Dimethylallyl diphosphate + Naringenin <=> Diphosphate + Sophoraflavanone B (R08951, EC 2.5.1.70)
- Dimethylallyl diphosphate + Leachianone G <=> Diphosphate + Sophoraflavanone G (R08952, EC 2.5.1.71)
- Umbelliferone + Dimethylallyl diphosphate <=> Demethylsuberosin + Diphosphate (R08996, EC 2.5.1.139)
- Umbelliferone + Dimethylallyl diphosphate <=> Osthenol + Diphosphate (R09000, EC 2.5.1.139)
- Dimethylallyl diphosphate + 2 Isopentenyl diphosphate <=> 2 Diphosphate + 2-cis,6-cis-Farnesyl diphosphate (R09633, EC 2.5.1.92)
- Dimethylallyl diphosphate + L-Tryptophan <=> Diphosphate + 7-(3-Methylbut-2-enyl)-L-tryptophan (R09638, EC 2.5.1.80)
- Fumigaclavine A + Dimethylallyl diphosphate <=> Fumigaclavine C + Diphosphate (R10201, EC 2.5.1.100)
- Dimethylallyl diphosphate + Brevianamide F <=> Diphosphate + Tryprostatin B (R10340, EC 2.5.1.106)
- Dimethylallyl diphosphate + Verruculogen <=> Diphosphate + Fumitremorgin A (R10341, EC 2.5.1.107)
- Paxilline + 2 Dimethylallyl diphosphate <=> 21,22-Diprenylpaxilline + 2 Diphosphate (R10360)
- Paspalinine + Dimethylallyl diphosphate <=> Aflatrem + Diphosphate (R10365, EC 2.5.1.-)
- Terpendole I + 2 Dimethylallyl diphosphate <=> 20,21-Diprenylterpendole I + 2 Diphosphate (R10369)
- Lolitriol + Dimethylallyl diphosphate <=> Lolitrem E + Diphosphate (R10370, EC 2.5.1.-)
- Terpendole I + Dimethylallyl diphosphate <=> Terpendole J + Diphosphate (R10380, EC 2.5.1.-)
- Terpendole C + 2 Dimethylallyl diphosphate <=> 20,21-Diprenylterpendole C + 2 Diphosphate (R10383)
- Terpendole J + 2 Dimethylallyl diphosphate <=> 20,21-Diprenylterpendole J + 2 Diphosphate (R10384)
- Dimethylallyl diphosphate + Brevianamide F <=> Diphosphate + Deoxybrevianamide E (R10456, EC 2.5.1.109)
- Dimethylallyl diphosphate + 12alpha,13alpha-Dihydroxyfumitremorgin C <=> Diphosphate + Fumitremorgin B (R10457, EC 2.5.1.110)
- Dimethylallyl diphosphate + 5,10-Dihydrophenazine-1-carboxylate <=> Diphosphate + 9-(Dimethylallyl)-5,10-dihydrophenazine-1-carboxylate (R10966, EC 2.5.1.121)
- Dimethylallyl diphosphate + L-Tyrosine <=> Diphosphate + 4-O-Dimethylallyl-L-tyrosine (R10968, EC 2.5.1.122)
- Dimethylallyl diphosphate + 2-Acylphloroglucinol <=> Diphosphate + 2-Acyl-4-prenylphloroglucinol (R11609, EC 2.5.1.136)
- Dimethylallyl diphosphate + 2-Acyl-4-prenylphloroglucinol <=> Diphosphate + 2-Acyl-4,6-bisprenylphloroglucinol (R11610, EC 2.5.1.137)
- Dimethylallyl diphosphate + 2-Acyl-4,6-bisprenylphloroglucinol <=> Diphosphate + 2-Acyl-4,6,6-trisprenylcyclohexa-2,4-dien-1-one (R11611, EC 2.5.1.137)
- Dimethylallyl diphosphate + 3 Isopentenyl diphosphate <=> 3 Diphosphate + Nerylneryl diphosphate (R11940, EC 2.5.1.142)
- Dimethylallyl diphosphate + Lycopene + Acceptor + H2O <=> Nonaflavuxanthin + Reduced acceptor + Diphosphate (R12283, EC 2.5.1.149)
- Dimethylallyl diphosphate + Nonaflavuxanthin + Acceptor + H2O <=> Flavuxanthin + Reduced acceptor + Diphosphate (R12284, EC 2.5.1.149)
- Dimethylallyl diphosphate + Lycopene + H2O <=> Dihydroisopentenyldehydrorhodopin + Diphosphate (R12285, EC 2.5.1.150)
- Dimethylallyl diphosphate + Isopentenyldehydrorhodopin + H2O <=> Dihydrobisanhydrobacterioruberin + Diphosphate (R12286, EC 2.5.1.150)
- Histidyltryptophyldiketopiperazine + Dimethylallyl diphosphate <=> Roquefortine D + Diphosphate (R12437, EC 2.5.1.-)
- Dehydrohistidyltryptophyldiketopiperazine + Dimethylallyl diphosphate <=> Roquefortine C + Diphosphate (R12439, EC 2.5.1.-)
- Dimethylallyl diphosphate + H2O <=> Dimethylallyl phosphate + Orthophosphate (R12896, EC 3.6.1.76, 3.6.1.-)
- Dimethylallyl diphosphate + 5 Isopentenyl diphosphate <=> all-trans-Hexaprenyl diphosphate + 5 Diphosphate (R13302, EC 2.5.1.158)
- Dimethylallyl diphosphate + Hapalindole G <=> Ambiguine A + Diphosphate (R13303, EC 2.5.1.159)
- Dimethylallyl diphosphate + Hapalindole U <=> Ambiguine H + Diphosphate (R13304, EC 2.5.1.159)

[Pathways]
- alpha-Linolenic acid metabolism (map00592)
- Riboflavin metabolism (map00740)
- Terpenoid backbone biosynthesis (map00900)
- Zeatin biosynthesis (map00908)
- Biosynthesis of plant secondary metabolites (map01060)
- Biosynthesis of terpenoids and steroids (map01062)
- Biosynthesis of plant hormones (map01070)
- Metabolic pathways (map01100)
- Biosynthesis of secondary metabolites (map01110)

[Modules]
- C5 isoprenoid biosynthesis, mevalonate pathway (M00095)
- C5 isoprenoid biosynthesis, non-mevalonate pathway (M00096)
- C10-C20 isoprenoid biosynthesis, bacteria (M00364)
- C10-C20 isoprenoid biosynthesis, archaea (M00365)
- C10-C20 isoprenoid biosynthesis, plants (M00366)
- C10-C20 isoprenoid biosynthesis, non-plant eukaryotes (M00367)
- C5 isoprenoid biosynthesis, mevalonate pathway, archaea (M00849)

[Classification]
- Lipids > PR  Prenol lipids > PR01 Isoprenoids > PR0101 C5 isoprenoids (hemiterpenes)

[Cross-references]
- CAS: 358-72-5
- PubChem: 3534
- LIPIDMAPS: LMPR01010001
- KNApSAcK: C00007294
- PDB-CCD: DMA[PDBj]
- NIKKAJI: J39.581A
